SH2B3 (SH2B adaptor protein 3)
Signalling relations curated in SPIKE. Organism: Homo sapiens.

- Upstream: ZAP70 activates (+) SH2B3 by phosphorylation [Takaki 1997, PMID 9169414]
- Upstream: LCK activates (+) SH2B3 by phosphorylation [Li 2000, PMID 10799879]
- Interacts with: ERBB3 [PMID 16273093]; ERBB2 [PMID 16273093]; EGFR [PMID 16273093]